Riboflavin biosynthesis in Mycobacterium bovis (strain BCG / Tokyo 172 / ATCC 35737 / TMC 1019)

Class: Cofactor biosynthesis

Sub-pathway: 2-hydroxy-3-oxobutyl phosphate from D-ribulose 5-phosphate
Step 1 of 1: Riboflavin biosynthesis protein RibBA, gene ribBA (JTY_1451), UniProt C1AN60, EC 4.1.99.12, 3.5.4.25
  D-ribulose 5-phosphate = (2S)-2-hydroxy-3-oxobutyl phosphate + formate + H(+) [RHEA:18457]
  GTP + 4 H2O = 2,5-diamino-6-hydroxy-4-(5-phosphoribosylamino)-pyrimidine + formate + 2 phosphate + 3 H(+) [RHEA:23704]
  Cofactors: Mg(2+), Mn(2+), Zn(2+)
  Function: Catalyzes the conversion of D-ribulose 5-phosphate to formate and 3,4-dihydroxy-2-butanone 4-phosphate.
  Function: Catalyzes the conversion of GTP to 2,5-diamino-6-ribosylamino-4(3H)-pyrimidinone 5'-phosphate (DARP), formate and pyrophosphate.
  Evidence for the pathway: by sequence model

Sub-pathway: 5-amino-6-(D-ribitylamino)uracil from GTP
Step 1 of 4: Riboflavin biosynthesis protein RibBA, gene ribBA (JTY_1451), UniProt C1AN60, EC 4.1.99.12, 3.5.4.25
  D-ribulose 5-phosphate = (2S)-2-hydroxy-3-oxobutyl phosphate + formate + H(+) [RHEA:18457]
  GTP + 4 H2O = 2,5-diamino-6-hydroxy-4-(5-phosphoribosylamino)-pyrimidine + formate + 2 phosphate + 3 H(+) [RHEA:23704]
  Cofactors: Mg(2+), Mn(2+), Zn(2+)
  Evidence for the pathway: by sequence model
